Ligand: Ursolic acid
Organism: Homo sapiens

Receptors in cell-cell communication lists:
GPBAR1 (G protein-coupled bile acid receptor 1): listed by MetaLinksDB; metabolite binding; score 294
RORC (Nuclear receptor ROR-gamma): listed by MetaLinksDB; metabolite binding; score 465